# CcpB - Streptococcaceae

Organism: Streptococcaceae
Source: RegPrecise 3
Regulator type: Transcription factor
Regulation mode: repressor
Genomes: Streptococcus agalactiae 2603V/R (2 genes); Lactococcus lactis subsp. cremoris SK11 (2 genes); Lactococcus lactis subsp. lactis Il1403 (2 genes); Streptococcus dysgalactiae subsp. equisimilis GGS_124 (2 genes); Streptococcus gallolyticus UCN34 (2 genes)
Most common sites: ATGGAACGCGTTCCAT, ATGGAACGGGTTCCAG, ATGGAACGCGTTTCAT, CTGGAACGCGTTTCAT

Regulated gene orthologs, most conserved first:
- ywbB (Predicted sugar phosphate hydrolase, HAD superfamily): 5 of 5 genomes (SAG0783, LACR_2446, L197055, SDEG_0463, GALLO_0711)
- ccpB (Sugar utilization transcriptional regulator CcpB, LacI family): 5 of 5 genomes (SAG0784, LACR_2447, L0225, SDEG_0462, GALLO_0712)

Biological process: Sugar utilization
Regulator family: LacI
